Reaction: (2R,3S)-2-methylcitrate(3-) (MNXM1108543) [side 1] = (2R,3S)-2-methylcitrate(3-) (MNXM1108543) [side 2]
Mass and charge balanced. Transport between compartments.
Compounds:
- (2R,3S)-2-methylcitrate(3-) (MNXM1108543; chebi:10860), C7H7O7, charge -3, SMILES C[C@H](C(=O)[O-])[C@](O)(CC(=O)[O-])C(=O)[O-]

The same reaction in each source database:
- ModelSEED: 2-Methylcitrate [inside] = 2-Methylcitrate [outside]

Names: 2-methylcitrate mitochondrial transport via diffusion; 2-methylcitrate transport via diffusion; 2MCITtm

Source identifiers: ModelSEED rxn09805
MetaNetX MNXR152598
